The Synthetic Potassium Ion Channel (SPIC) Family (TC 1.D.204)

Transporter Classification Database family. Class 1: Channels/Pores; subclass 1.D: Non-Ribosomally Synthesized Channels.

The Synthetic Potassium Ion Channel (SPIC) Family Different types of natural K+ channels share similar core modules and cation permeability characteristics. Xin et al. 2022 developed novel artificial K+ channels by rebuilding the core modules of natural K+ channels in artificial systems. These channels displayed high selectivity for K+ over Na+ and exhibited a selectivity sequence of K+ over Rb+ during the transport process, consistent with the cation permeability characteristics of natural K+ channels. These artificial channels can be efficiently inserted into cell membranes and mediate the transmembrane transport of K+, disrupting the cellular K+ homeostasis and triggering apoptosis of cells. Thus, by rebuilding the core modules of natural K+ channels in artificial systems, the structures, transport behaviors, and physiological functions of natural K+ channels can be mimicked in synthetic channels (Xin et al. 2022).